MNXR162395: Pseudouridine transport via diffusion (extracellular to periplasm)

Reaction: pseudouridine (MNXM1094063) [side 1] = pseudouridine (MNXM1094063) [side 2]
Mass and charge balanced. Transport between compartments.
Compounds:
- pseudouridine (MNXM1094063; chebi:17802), C9H12N2O6, charge 0, SMILES O=C1NC=C([C@@H]2O[C@H](CO)[C@@H](O)[C@H]2O)C(=O)N1

The same reaction in each source database:
- BiGG PSURItex (Pseudouridine transport via diffusion (extracellular to periplasm)): Pseudouridine [periplasm] = Pseudouridine [extracellular]
- BiGG PSURItpp (Pseudouridine transport via permease): Pseudouridine [cytosol] = Pseudouridine [periplasm]
